Vegfa (MGI:MGI:103178)
Organism: Mus musculus
Type: Gene Ontology causal activity model

Annotated activities:
- Vegfa has extracellular matrix binding [direct assay: PMID 17626017]
- Vegfa has growth factor activity [direct assay: PMID 9446618]
- Vegfa has heparin binding [direct assay: PMID 17626017]
- Vegfa has heparin binding; occurs in islets of Langerhans [direct assay: PMID 8614412]
- Vegfa acts causally upstream of or within post-embryonic camera-type eye development [mutant phenotype: PMID 10229225]
- Vegfa acts causally upstream of or within negative regulation of apoptotic process [mutant phenotype: PMID 15073147]
- Vegfa acts causally upstream of or within negative regulation of nitric oxide-cGMP mediated signal transduction [sequence orthology: PMID 16150726]
- Vegfa acts causally upstream of or within branching involved in blood vessel morphogenesis (occurs in hindbrain) [mutant phenotype: PMID 17428830]
- Vegfa acts causally upstream of or within branching morphogenesis of an epithelial tube (occurs in lung epithelium) [direct assay: PMID 16375885]
- Vegfa acts causally upstream of or within branching involved in blood vessel morphogenesis (occurs in limb) [mutant phenotype: PMID 17428830]
- Vegfa acts causally upstream of or within kidney development [mutant phenotype: PMID 10229225]
- Vegfa acts causally upstream of or within negative regulation of fat cell differentiation [mutant phenotype: PMID 22886301]
- Vegfa acts causally upstream of or within lung development (occurs in lung epithelium) [direct assay: PMID 16375885]
- Vegfa acts causally upstream of or within epithelial cell differentiation (occurs in pigmented retinal epithelium; results in acquisition of features of epithelial cell) [mutant phenotype: PMID 16251428]
- Vegfa acts causally upstream of or within vasodilation (occurs in retinal artery) [direct assay: PMID 31698979]
- Vegfa acts causally upstream of or within surfactant homeostasis [mutant phenotype: PMID 12053176]
- Vegfa acts causally upstream of or within positive regulation of neuroblast proliferation [genetic interaction: PMID 17215402]
- Vegfa acts causally upstream of or within positive regulation of vascular permeability [direct assay: PMID 10617467, PMID 24403062]
- Vegfa acts causally upstream of or within lung development (results in development of right lung epithelium) [mutant phenotype: PMID 15927453]
- Vegfa acts causally upstream of or within angiogenesis [direct assay, genetic interaction, mutant phenotype: PMID 10617467, PMID 12890722, PMID 12975317, PMID 14722611, PMID 14998491, PMID 15073147, PMID 16778080, PMID 17625068, PMID 17626017]
- Vegfa acts causally upstream of or within cell maturation (occurs in lung alveolus; results in maturation of pulmonary alveolar epithelial cell) [mutant phenotype: PMID 12053176]
- Vegfa acts causally upstream of or within lung vasculature development (occurs in lung) [direct assay, mutant phenotype: PMID 11066091, PMID 11169844]
- Vegfa acts causally upstream of or within vasculature development [mutant phenotype: PMID 10229225]
- Vegfa acts causally upstream of or within homeostasis of number of cells within a tissue [mutant phenotype: PMID 22886301]
- Vegfa acts causally upstream of or within regulation of endothelial cell differentiation [direct assay: PMID 18772315]
- Vegfa acts causally upstream of or within blood vessel development (occurs in choroidal vasculature) [mutant phenotype: PMID 16251428]
- Vegfa acts causally upstream of or within blood vessel development (occurs in right lung epithelium) [mutant phenotype: PMID 15927453]
- Vegfa acts causally upstream of or within camera-type eye morphogenesis [mutant phenotype: PMID 16251428]
- Vegfa acts causally upstream of or within cell migration (occurs in embryo; results in movement of early embryonic cell (metazoa)) [direct assay, genetic interaction: PMID 15601856]
- Vegfa acts causally upstream of or within dopaminergic neuron differentiation (results in acquisition of features of dopaminergic neuron) [genetic interaction: PMID 17215402]
- Vegfa acts causally upstream of or within bone trabecula formation [mutant phenotype: PMID 22886301]
- Vegfa acts causally upstream of or within in utero embryonic development [mutant phenotype: PMID 10229225]
- Vegfa acts causally upstream of or within ovarian follicle development (results in development of ovary primordial follicle) [mutant phenotype: PMID 17050862]
- Vegfa acts causally upstream of or within positive regulation of lymphangiogenesis [direct assay: PMID 20133819]
- Vegfa acts causally upstream of or within mammary gland alveolus development (results in development of mammary gland alveolus) [mutant phenotype: PMID 17625068]
- Vegfa acts causally upstream of or within eye photoreceptor cell development (occurs in retina; results in development of photoreceptor cell) [mutant phenotype: PMID 16251428]
- Vegfa acts causally upstream of or within positive regulation of mesenchymal cell proliferation (occurs in lung mesenchyme) [direct assay: PMID 16375885]
- Vegfa acts causally upstream of or within blood vessel development (occurs in cardiovascular system) [mutant phenotype: PMID 15927453]
- Vegfa acts causally upstream of or within vascular endothelial growth factor receptor signaling pathway [direct assay: PMID 1592003]
- Vegfa acts causally upstream of or within cellular response to hypoxia [sequence orthology: PMID 10575000]
- Vegfa acts causally upstream of or within positive regulation of endothelial cell proliferation [direct assay, sequence orthology: PMID 12714610, PMID 1592003, PMID 9446618]
- Vegfa acts causally upstream of or within mesoderm development (results in development of yolk sac mesoderm) [mutant phenotype: PMID 12890722]
- Vegfa acts causally upstream of or within lactation [mutant phenotype: PMID 17625068]
- Vegfa acts causally upstream of or within positive regulation of osteoblast differentiation [mutant phenotype: PMID 22886301]
- Vegfa acts causally upstream of or within endothelial cell proliferation [direct assay: PMID 31698979]
- Vegfa acts causally upstream of or within artery morphogenesis [mutant phenotype: PMID 10229225]
- Vegfa acts causally upstream of or within positive regulation of peptidyl-tyrosine phosphorylation [direct assay: PMID 18772315]
- Vegfa acts causally upstream of or within blood vessel morphogenesis [direct assay, genetic interaction, mutant phenotype: PMID 15919073, PMID 16027358]
- Vegfa acts causally upstream of or within lung development (results in development of left lung epithelium) [mutant phenotype: PMID 15927453]
- Vegfa acts causally upstream of or within heart morphogenesis [mutant phenotype: PMID 10229225]
- Vegfa acts causally upstream of or within positive regulation of cell population proliferation [direct assay: PMID 17475663]
- Vegfa acts causally upstream of or within endothelial cell migration [mutant phenotype: PMID 24403062]
- Vegfa acts causally upstream of or within lymphangiogenesis [genetic interaction: PMID 19233265]
- Vegfa acts causally upstream of or within bone trabecula morphogenesis [mutant phenotype: PMID 22886301]
- Vegfa acts causally upstream of or within positive regulation of angiogenesis [direct assay: PMID 20133819]
- Vegfa acts causally upstream of or within negative regulation of cell-cell adhesion [genetic interaction: PMID 24367707]
- Vegfa acts causally upstream of or within cardiac muscle cell development [mutant phenotype: PMID 10229225]
- Vegfa acts causally upstream of or within positive regulation of epithelial cell proliferation (occurs in right lung epithelium) [mutant phenotype: PMID 15927453]
- Vegfa acts causally upstream of or within blood vessel development (occurs in left lung epithelium) [mutant phenotype: PMID 15927453]
- Vegfa acts causally upstream of or within primitive erythrocyte differentiation (occurs in yolk sac) [mutant phenotype: PMID 14729577]
- Vegfa acts causally upstream of or within positive regulation of epithelial cell proliferation (occurs in left lung epithelium) [mutant phenotype: PMID 15927453]
- Vegfa acts causally upstream of or within regulation of hematopoietic progenitor cell differentiation [direct assay: PMID 18772315]
- Vegfa acts causally upstream of or within cell population proliferation (acts on population of chondrocyte) [mutant phenotype: PMID 14722611]
- Vegfa acts causally upstream of or within vasodilation (occurs in EMPA:19160) [direct assay: PMID 31698979]
- Vegfa acts causally upstream of or within regulation of growth [mutant phenotype: PMID 10229225]
- Vegfa acts causally upstream of or within negative regulation of gene expression [mutant phenotype: PMID 22886301]
- Vegfa acts causally upstream of or within lung development (results in development of lung) [mutant phenotype: PMID 12053176]
- Vegfa has protein binding; input Nrp1; occurs in placenta [physical interaction: PMID 10705382]
- Vegfa has protein binding; input Nrp1; occurs in decidua [physical interaction: PMID 10705382]
- Vegfa has signaling receptor binding [direct assay: PMID 17626017]
- Vegfa has vascular endothelial growth factor receptor 1 binding [direct assay: PMID 17626017]
- Vegfa has vascular endothelial growth factor receptor 2 binding [direct assay: PMID 17626017]
- Vegfa has vascular endothelial growth factor receptor 2 binding; input Kdr; occurs in decidua [physical interaction: PMID 10705382]
- Vegfa has vascular endothelial growth factor receptor 2 binding; input Kdr; occurs in placenta [physical interaction: PMID 10705382]
Other statements:
- Vegfa (located in cytoplasm (part of bone marrow cell)) [direct assay: PMID 22886301]
- Vegfa (located in cytoplasm) [direct assay: PMID 12975317]
- Vegfa (located in extracellular region (part of endothelial cell)) [direct assay: PMID 18753609]
- Vegfa (located in extracellular region (part of islets of Langerhans)) [direct assay: PMID 8614412]
- Vegfa (located in extracellular region (part of lung)) [direct assay: PMID 12053176]
- Vegfa (located in extracellular region (part of macrophage)) [direct assay: PMID 18753609]
- Vegfa (located in extracellular region) [direct assay: PMID 1592003]
- Vegfa (located in extracellular region) [direct assay: PMID 17475663]
- Vegfa (located in extracellular region) [direct assay: PMID 18559975]
- Vegfa (located in extracellular region) [direct assay: PMID 18772315]
- Vegfa (located in extracellular region) [direct assay: PMID 22009797]
- Vegfa (located in extracellular region) [direct assay: PMID 25184477]
- Vegfa (located in extracellular region) [direct assay: PMID 9446618]
- Vegfa (located in nucleus (part of bone marrow cell)) [direct assay: PMID 22886301]